EC 1.14.19.20: Delta(7)-sterol 5(6)-desaturase

Other names: 5-DES; Delta(7)-sterol 5-desaturase; Delta(7)-sterol-C5(6)-desaturase; Delta(7)-sterol Delta(5)-dehydrogenase; lathosterol 5-desaturase; lathosterol oxidase
Class: Oxidoreductases (EC 1.-.-.-) > Acting on paired donors, with incorporation or reduction of molecular oxygen. The oxygen incorporated need not be derived from O2 (EC 1.14.-.-) > With oxidation of a pair of donors resulting in the reduction of molecular oxygen to two molecules of water (EC 1.14.19.-)
Reaction catalysed:
- a Delta(7)-sterol + 2 Fe(II)-[cytochrome b5] + O2 + 2 H(+) = a Delta(5),Delta(7)-sterol + 2 Fe(III)-[cytochrome b5] + 2 H2O
Rhea reactions: lathosterol + 2 Fe(II)-[cytochrome b5] + O2 + 2 H(+) = 7-dehydrocholesterol + 2 Fe(III)-[cytochrome b5] + 2 H2O (RHEA:46556); episterol + 2 Fe(II)-[cytochrome b5] + O2 + 2 H(+) = 5-dehydroepisterol + 2 Fe(III)-[cytochrome b5] + 2 H2O (RHEA:46560); a Delta(7)-sterol + 2 Fe(II)-[cytochrome b5] + O2 + 2 H(+) = a Delta(5),Delta(7)-sterol + 2 Fe(III)-[cytochrome b5] + 2 H2O (RHEA:54320)
Comments:
- This enzyme, found in eukaryotic organisms, catalyzes the introduction of a double bond between the C5 and C6 carbons of the B ring of Delta(7)-sterols, to yield the corresponding Delta(5,7)-sterols.
- The enzymes from yeast, plants and vertebrates act on avenasterol, episterol, and lathosterol, respectively.
- The enzyme is located at the endoplasmic reticulum and is membrane bound.
- Formerly EC 1.3.3.2 and EC 1.14.21.6.
Cofactors recorded on its proteins: Fe cation (16)
Pathways recorded on its proteins:
- Steroid metabolism; ergosterol biosynthesis; ergosterol from zymosterol (8)
- Steroid metabolism; ergosterol biosynthesis (4)
- Steroid biosynthesis; cholesterol biosynthesis (3)

Swiss-Prot proteins (18 in 15 organisms):
- Arabidopsis thaliana (Mouse-ear cress): STE1 (Q39208), HDF7 (Q9M883)
- Candida albicans (Yeast): ERG3 (O93875)
- Candida albicans (strain SC5314 / ATCC MYA-2876) (Yeast): ERG3 (Q59VG6)
- Candida dubliniensis (strain CD36 / ATCC MYA-646 / CBS 7987 / NCPF 3949 / NRRL Y-17841) (Yeast): ERG3 (Q8NJ57)
- Candida glabrata (strain ATCC 2001 / BCRC 20586 / JCM 3761 / NBRC 0622 / NRRL Y-65 / CBS 138) (Yeast) (Nakaseomyces glabratus): ERG3 (P50860)
- Eremothecium gossypii (strain ATCC 10895 / CBS 109.51 / FGSC 9923 / NRRL Y-1056) (Yeast) (Ashbya gossypii): ERG3 (Q754B9)
- Gibberella zeae (strain ATCC MYA-4620 / CBS 123657 / FGSC 9075 / NRRL 31084 / PH-1) (Wheat head blight fungus) (Fusarium graminearum): ERG3A (I1RFM2), ERG3B (A0A0E0SNE8)
- Homo sapiens (Human): SC5D (O75845)
- Leptosphaeria maculans (Blackleg fungus) (Phoma lingam): ERG3 (Q8J207)
- Mus musculus (Mouse): Sc5d (O88822)
- Neurospora crassa (strain ATCC 24698 / 74-OR23-1A / CBS 708.71 / DSM 1257 / FGSC 987): NCU06207 (Q7SBB6)
- Nicotiana tabacum (Common tobacco): Q9ZT29
- Rattus norvegicus (Rat): Sc5d (Q9EQS5)
- Saccharomyces cerevisiae (strain ATCC 204508 / S288c) (Baker's yeast): ERG3 (P32353)
- Schizosaccharomyces pombe (strain 972 / ATCC 24843) (Fission yeast): erg31 (O94457), erg32 (O13666)
